Cell polarity signaling in the plasticity of cancer cell invasiveness
Cell polarity signaling in the plasticity of cancer cell invasiveness. Aneta Gandalovičová, et al. Oncotarget. 2016 May 3;7(18):25022-25049. PMC5041887, Figure 7

The Rho/ROCK pathway is the most prominent signaling hub during the amoeboid migration. PI3K localizes to the front, while PTEN remains at the rear, where it activates ERM proteins by producing PIP2. The Par complex regulates actin assembly through LIMK. Planar cell polarity Vangl2 localizes to the rear of the cell along with proteins from the Scribble complex. See text for details.

Possible Homo sapiens genes, matched automatically to the figure's text: CDC42, RHOA, PTEN, RHOC, VANGL2, SMURF1, FMNL2
